Organism: Homo sapiens
Assembly: Heterodimer

Components:
TAS1R3 (Taste receptor type 1 member 3, UniProt Q7RTX0), 1 copy
TAS1R2 (Taste receptor type 1 member 2, UniProt Q8TE23), 1 copy

Reactome: R-HSA-444621
PDB structures: 9UT9, 9UT8, 9UTA, 9NOR, 9NOT, 9NOU, 9NOV, 9NOW, 9UTB, 9UTC, 9NOS
EMDB maps: EMD-64484, EMD-64485, EMD-64486, EMD-49608, EMD-49616, EMD-49617, EMD-49612, EMD-49618, EMD-49619, EMD-64487, EMD-64488
Evidence: physical interaction evidence used in manual assertion (ECO:0000353); intact:EBI-67107463
References: PMID 40555359, PMID 40339580

Complex: TAS1R2-TAS1R3 type 1 taste receptor complex
Complex Portal accession: CPX-26633
Also called: TAS1R2-TAS1R3 sweet taste receptor complex

A class C G-protein-coupled receptor (GPCR) heterodimer which senses sweet compounds. The receptor is expressed in specialized taste receptor cells in the taste bud and also in tissues involved in the regulation of energy metabolism such as adipose tissue, endocrine cells of the gut and the beta-islet cells of the pancreas signal through GNAT-3-containing (gustducin) G-protein heterotrimers, initiating downstream physiological responses.

Properties: TAS1R2 binds the sweetener ligand and couples to the G-protein heterotrimer.

Gene Ontology: sensory perception of sweet taste (GO:0050916); G protein-coupled receptor dimeric complex (GO:0038037); sweet taste receptor activity (GO:0033041)